Protein: Kcnk2 (potassium channel, subfamily K, member 2)
Species: Mus musculus
Database: PhosphoSitePlus regulatory sites
Protein type: Channel, potassium; Membrane protein, integral; Membrane protein, multi-pass
UniProt: P97438

Modified sites with a known effect (3):
- S315 phosphorylation: GDWLRVIsKKTKEEV | function: activity, induced; activity, inhibited | PMID 16006563; 17916432; 22728824
- S348 phosphorylation: KETRRRLsVEIYDKF | function: activity, induced; activity, inhibited | process: cytoskeletal reorganization | PMID 10835347; 11319556; 15976821; 16006563; 17916432
- S366 phosphorylation: TSVKRKLsAELAGNH | function: activity, induced | note: increases open probability of the (K+) channel | PMID 11560940
